HNRNPUL1 (heterogeneous nuclear ribonucleoprotein U-like 1)
Signalling relations curated in SPIKE. Organism: Homo sapiens.

- Member of: Spliceosomal E Complex (complex); Spliceosomal active C complex with lariat containi (complex)
- Interacts with: PRKAB1 (Y2H) [PMID 17145710, 17353931]; PRMT2 (IP) [PMID 16189514]; SF3A2 [PMID 17332742]; RTCA (Y2H) [PMID 17145710]; PRPF40A (IP) [PMID 15231748, 16169070, 16713569]; NXF1 [PMID 10668806]; CRMP1 (IP) [PMID 16169070]; ERG28 (IP) [PMID 16169070]; CNBP (Y2H) [PMID 17145710, 17353931]; POLR1E (Y2H) [PMID 17145710, 17353931]; TP53 (IP) [PMID 15907477]; BRD7 [PMID 12489984]; MARS1 (IP) [PMID 16169070]; ATG12 (Y2H) [PMID 17145710, 17353931]; MED31 (IP) [PMID 16169070]